MNXR120562: reaction in the MetaNetX namespace

Reaction: D-tagatofuranose 6-phosphate = keto-D-tagatose 6-phosphate
Mass and charge balanced.

The same reaction in each source database:
- MetaCyc RXN-16992: D-tagatofuranose 6-phosphate <=> keto-D-tagatose 6-phosphate
- ModelSEED rxn42493: D-Tagatose 6-phosphate = keto-D-tagatose 6-phosphate
